Cell Energy Metabolism and Hyaluronan Synthesis
Cell Energy Metabolism and Hyaluronan Synthesis. Ilaria Caon, et al. J Histochem Cytochem. 2021 Jan;69(1):35-47. PMC7780193, F3

Schematic representation of HAS2 regulation. Several soluble molecules induce activation of transcription factors able to activate HAS2 transcription; HAS2 mRNA interacts with several miRNA altering stability and translation; HAS2 protein follows the secretory pathway to reach the plasma membrane; HAS2 ubiquitination leads to dimerization which represent the active HAS2 on the membrane. In this state, HAS2 is a very rapidly degraded enzyme; HAS2 O-GlcNAcylation strongly increases half-life of the enzyme in the membrane; HAS2 phosphorylation by AMPK blocks HAS2 activity. NF-kB and HIF-1α modulate HAS2-AS1 transcription; SIRT1 inhibits HAS2-AS1 that, in turn, reduces HAS2 transcription.

Automatic matches of the figure's words to Homo sapiens gene names (unchecked): TGFB1, TNF, IL1B, HAS2, 107966124, SP1, CREB1, YY1, ZEB1, SIRT1
